(4S,5S)-4,5-Dihydroxy-2,6-dioxohexanoate (cpd02728) in ModelSEED biochemistry

formula C6H7O6, charge -1, mass 175.0; SMILES O=C[C@@H](O)[C@@H](O)CC(=O)C(=O)[O-]; InChIKey IMUGYKFHMJLTOU-WVZVXSGGSA-M

Synonyms: (4S,5S)-4,5-dihydroxy-2,6-diketohexanoate; 4,5-dihydroxy-2,6-dioxo-hexanoic acid; 4-deoxy-L-erythro-5-hexoseulose uronate; 4-deoxy-L-erythro-hex-5-ulosuronate

KEGG C04471; MetaCyc 4S5S-45-DIHYDROXY-26-DIOXOHEXANOATE; ChEBI 57442

Formed in:
- NADP + 2-keto-3-deoxygluconate <=> NADPH + H+ + (4S,5S)-4,5-Dihydroxy-2,6-dioxohexanoate (rxn01125, EC 1.1.1.126)
Consumed in:
- (4S,5S)-4,5-Dihydroxy-2,6-dioxohexanoate => 4-deoxy-L-erythro-hex-4-enopyranuronate (rxn44120)